RAB8A
Organism: Homo sapiens
Identifier: P61006
Protein name: Ras-related protein Rab-8A

Regulation collected from pathway and interaction resources:
1. LRRK2 (Leucine-rich repeat serine/threonine-protein kinase 2) activates RAB8A [HINT, IntAct, PhosphoSite, REACH, SIGNOR, Sparser; PMID 26824392, 32017888, 29308544, 29357897, 29482628, 30209220, 31054512, 32227113, 33546409, 33887226]
2. RAB3IP (Rab-3A-interacting protein) activates RAB8A [BioGRID, DIP, HINT, HPRD, IntAct, Lit-BM-17, SPIKE, Wang; PMID 26918858, 20308558, 26258637, 21273506, 24072714, 26824392, 12221131, 123217, 27173435, 16189514]
3. MAP3K7 (Mitogen-activated protein kinase kinase kinase 7) activates RAB8A [KEGG, PhosphoSite, SIGNOR; PMID 30709905, 31292254, 32017888, 32227113, 32601174, 33887226, 34088839, 34914695]
4. PINK1 (Serine/threonine-protein kinase PINK1, mitochondrial) inhibits RAB8A [REACH, RLIMS-P, SIGNOR, Sparser; PMID 26471730, 27070490, 28860483, 31361120, 32227113]
5. BBIP1+BBS1+BBS2+BBS4+BBS5+BBS7+BBS9+TTC8 complex activates RAB8A [SIGNOR; PMID 17574030]
6. CEP290 (Centrosomal protein of 290 kDa) activates RAB8A [SIGNOR; PMID 18694559]
7. MAP4K2 (Mitogen-activated protein kinase kinase kinase kinase 2) acts on RAB8A [HPRD, Lit-BM-17, PhosphoPoint; PMID 8643544]
8. RPGR (X-linked retinitis pigmentosa GTPase regulator) activates RAB8A [SIGNOR; PMID 20631154]
9. STK24 (Serine/threonine-protein kinase 24) activates RAB8A [PhosphoSite, SIGNOR; PMID 32227113]
10. Signalling regulators without a cited paper, each activates RAB8A: ARAF, BRAF, GSK3B, NR2C2, PAK1, PRKACA, PRKCD, RAF1 [KEGG]
11. Signalling regulators without a cited paper, each inhibits RAB8A: IL1A [Wang]; PPP2CA [KEGG]
12. Phosphorylation at Thr72 by LRRK2 [PhosphoSite, REACH, SIGNOR, Sparser; PMID 29308544, 29357897, 29482628, 30209220, 31054512, 32227113, 33546409, 33887226]; MAP3K7 [PhosphoSite, SIGNOR; PMID 32227113]; STK24 [PhosphoSite, SIGNOR; PMID 32227113]
13. Phosphorylation at Ser111 by PINK1 [REACH, RLIMS-P, SIGNOR, Sparser; PMID 26471730, 27070490, 28860483, 31361120, 32227113]
14. Binding partners, no direction known: BAG6 [HPRD, SPIKE; PMID 16169070, 16713569]; GDI2 [HINT, HPRD, SPIKE; PMID 10512627, 25860027, 26824392, 29125462, 35271311, 16189514]; MICALL2 [HINT, KEGG; PMID 26824392, 29125462]; OCRL [HINT, HPRD, IntAct, Lit-BM-17, SPIKE; PMID 16902405, 21378754, 26824392, 29125462]; OPTN [HINT, HPRD, IntAct, Lit-BM-17, SPIKE; PMID 11137014, 20388642, 22854040, 23357852, 20085643, 20161783, 20634958, 16189514]; PQBP1 [HPRD, SPIKE; PMID 16169070, 16713569]; RABIF [HINT, HPRD, IntAct, Lit-BM-17, SPIKE; PMID 16541104, 26824392, 29125462, 33961781]; RILPL2 [HINT, IntAct; PMID 29125462, 32017888, 33887226]; SPAG9 [HINT, IntAct; PMID 29125462, 32017888]; SYTL4 [HINT, HPRD, SPIKE; PMID 12176990, 23140275, 26824392, 29125462, 11773082, 16189514]

Intercellular roles and location: intracellular, plasma membrane